4-(5-benzo(1,3)dioxol-5-yl-4-pyridin-2-yl-1H-imidazol-2-yl)benzamide (part 18 of 119)
Homo sapiens, Comparative Toxicogenomics Database, MeSH C459179

- [NOG protein co-treated with Vorinostat co-treated with dorsomorphin co-treated with 4-(5-benzo(1,3)dioxol-5-yl-4-pyridin-2-yl-1H-imidazol-2-yl)benzamide] results in increased expression of CEP85L mRNA (PMID 27188386)
- [NOG protein co-treated with trichostatin A co-treated with dorsomorphin co-treated with 4-(5-benzo(1,3)dioxol-5-yl-4-pyridin-2-yl-1H-imidazol-2-yl)benzamide] results in decreased expression of CEP89 mRNA (PMID 27188386)
- [NOG protein co-treated with trichostatin A co-treated with dorsomorphin co-treated with 4-(5-benzo(1,3)dioxol-5-yl-4-pyridin-2-yl-1H-imidazol-2-yl)benzamide] results in decreased expression of CERK mRNA (PMID 27188386)
- [NOG protein co-treated with Valproic Acid co-treated with dorsomorphin co-treated with 4-(5-benzo(1,3)dioxol-5-yl-4-pyridin-2-yl-1H-imidazol-2-yl)benzamide] results in decreased expression of CERK mRNA (PMID 27188386)
- [NOG protein co-treated with Vorinostat co-treated with dorsomorphin co-treated with 4-(5-benzo(1,3)dioxol-5-yl-4-pyridin-2-yl-1H-imidazol-2-yl)benzamide] results in increased expression of CERS3 mRNA (PMID 27188386)
- [NOG protein co-treated with Phenylmercuric Acetate co-treated with dorsomorphin co-treated with 4-(5-benzo(1,3)dioxol-5-yl-4-pyridin-2-yl-1H-imidazol-2-yl)benzamide] results in decreased expression of CFAP20DC mRNA (PMID 27188386)
- [NOG protein co-treated with Valproic Acid co-treated with dorsomorphin co-treated with 4-(5-benzo(1,3)dioxol-5-yl-4-pyridin-2-yl-1H-imidazol-2-yl)benzamide] results in increased expression of CFAP20DC mRNA (PMID 27188386)
- [NOG protein co-treated with Vorinostat co-treated with dorsomorphin co-treated with 4-(5-benzo(1,3)dioxol-5-yl-4-pyridin-2-yl-1H-imidazol-2-yl)benzamide] results in increased expression of CFAP20DC mRNA (PMID 27188386)
- [NOG protein co-treated with Phenylmercuric Acetate co-treated with dorsomorphin co-treated with 4-(5-benzo(1,3)dioxol-5-yl-4-pyridin-2-yl-1H-imidazol-2-yl)benzamide] results in decreased expression of CFAP210 mRNA (PMID 27188386)
- [NOG protein co-treated with mercuric bromide co-treated with dorsomorphin co-treated with 4-(5-benzo(1,3)dioxol-5-yl-4-pyridin-2-yl-1H-imidazol-2-yl)benzamide] results in decreased expression of CFAP263 mRNA (PMID 27188386)
- [NOG protein co-treated with Phenylmercuric Acetate co-treated with dorsomorphin co-treated with 4-(5-benzo(1,3)dioxol-5-yl-4-pyridin-2-yl-1H-imidazol-2-yl)benzamide] results in decreased expression of CFAP263 mRNA (PMID 27188386)
- [NOG protein co-treated with Valproic Acid co-treated with dorsomorphin co-treated with 4-(5-benzo(1,3)dioxol-5-yl-4-pyridin-2-yl-1H-imidazol-2-yl)benzamide] results in decreased expression of CFAP263 mRNA (PMID 27188386)
- [NOG protein co-treated with mercuric bromide co-treated with dorsomorphin co-treated with 4-(5-benzo(1,3)dioxol-5-yl-4-pyridin-2-yl-1H-imidazol-2-yl)benzamide] results in decreased expression of CFAP300 mRNA (PMID 27188386)
- [NOG protein co-treated with Phenylmercuric Acetate co-treated with dorsomorphin co-treated with 4-(5-benzo(1,3)dioxol-5-yl-4-pyridin-2-yl-1H-imidazol-2-yl)benzamide] results in decreased expression of CFAP300 mRNA (PMID 27188386)
- [NOG protein co-treated with Valproic Acid co-treated with dorsomorphin co-treated with 4-(5-benzo(1,3)dioxol-5-yl-4-pyridin-2-yl-1H-imidazol-2-yl)benzamide] results in increased expression of CFAP300 mRNA (PMID 27188386)
- [NOG protein co-treated with Vorinostat co-treated with dorsomorphin co-treated with 4-(5-benzo(1,3)dioxol-5-yl-4-pyridin-2-yl-1H-imidazol-2-yl)benzamide] results in increased expression of CFAP300 mRNA (PMID 27188386)
- [NOG protein co-treated with Valproic Acid co-treated with dorsomorphin co-treated with 4-(5-benzo(1,3)dioxol-5-yl-4-pyridin-2-yl-1H-imidazol-2-yl)benzamide] results in increased expression of CFAP44 mRNA (PMID 27188386)
- [NOG protein co-treated with Valproic Acid co-treated with dorsomorphin co-treated with 4-(5-benzo(1,3)dioxol-5-yl-4-pyridin-2-yl-1H-imidazol-2-yl)benzamide] results in increased expression of CFAP46 mRNA (PMID 27188386)
- [NOG protein co-treated with Valproic Acid co-treated with dorsomorphin co-treated with 4-(5-benzo(1,3)dioxol-5-yl-4-pyridin-2-yl-1H-imidazol-2-yl)benzamide] results in increased expression of CFAP69 mRNA (PMID 27188386)
- [NOG protein co-treated with Phenylmercuric Acetate co-treated with dorsomorphin co-treated with 4-(5-benzo(1,3)dioxol-5-yl-4-pyridin-2-yl-1H-imidazol-2-yl)benzamide] results in decreased expression of CFAP73 mRNA (PMID 27188386)
- [NOG protein co-treated with mercuric bromide co-treated with dorsomorphin co-treated with 4-(5-benzo(1,3)dioxol-5-yl-4-pyridin-2-yl-1H-imidazol-2-yl)benzamide] results in decreased expression of CFAP91 mRNA (PMID 27188386)
- [NOG protein co-treated with Panobinostat co-treated with dorsomorphin co-treated with 4-(5-benzo(1,3)dioxol-5-yl-4-pyridin-2-yl-1H-imidazol-2-yl)benzamide] results in decreased expression of CFAP91 mRNA (PMID 27188386)
- [NOG protein co-treated with p-Chloromercuribenzoic Acid co-treated with dorsomorphin co-treated with 4-(5-benzo(1,3)dioxol-5-yl-4-pyridin-2-yl-1H-imidazol-2-yl)benzamide] results in decreased expression of CFAP91 mRNA (PMID 27188386)
- [NOG protein co-treated with Phenylmercuric Acetate co-treated with dorsomorphin co-treated with 4-(5-benzo(1,3)dioxol-5-yl-4-pyridin-2-yl-1H-imidazol-2-yl)benzamide] results in decreased expression of CFAP91 mRNA (PMID 27188386)
- [NOG protein co-treated with trichostatin A co-treated with dorsomorphin co-treated with 4-(5-benzo(1,3)dioxol-5-yl-4-pyridin-2-yl-1H-imidazol-2-yl)benzamide] results in decreased expression of CFAP91 mRNA (PMID 27188386)
- [NOG protein co-treated with Valproic Acid co-treated with dorsomorphin co-treated with 4-(5-benzo(1,3)dioxol-5-yl-4-pyridin-2-yl-1H-imidazol-2-yl)benzamide] results in decreased expression of CFAP91 mRNA (PMID 27188386)
- [NOG protein co-treated with Valproic Acid co-treated with dorsomorphin co-treated with 4-(5-benzo(1,3)dioxol-5-yl-4-pyridin-2-yl-1H-imidazol-2-yl)benzamide] results in increased expression of CFAP92 mRNA (PMID 27188386)
- [NOG protein co-treated with entinostat co-treated with dorsomorphin co-treated with 4-(5-benzo(1,3)dioxol-5-yl-4-pyridin-2-yl-1H-imidazol-2-yl)benzamide] results in increased expression of CFAP95 mRNA (PMID 27188386)
- [NOG protein co-treated with Panobinostat co-treated with dorsomorphin co-treated with 4-(5-benzo(1,3)dioxol-5-yl-4-pyridin-2-yl-1H-imidazol-2-yl)benzamide] results in increased expression of CFAP95 mRNA (PMID 27188386)
- [NOG protein co-treated with Valproic Acid co-treated with dorsomorphin co-treated with 4-(5-benzo(1,3)dioxol-5-yl-4-pyridin-2-yl-1H-imidazol-2-yl)benzamide] results in increased expression of CFAP95 mRNA (PMID 27188386)
- [NOG protein co-treated with Vorinostat co-treated with dorsomorphin co-treated with 4-(5-benzo(1,3)dioxol-5-yl-4-pyridin-2-yl-1H-imidazol-2-yl)benzamide] results in increased expression of CFAP95 mRNA (PMID 27188386)
- [NOG protein co-treated with mercuric bromide co-treated with dorsomorphin co-treated with 4-(5-benzo(1,3)dioxol-5-yl-4-pyridin-2-yl-1H-imidazol-2-yl)benzamide] results in decreased expression of CFAP96 mRNA (PMID 27188386)
- [NOG protein co-treated with p-Chloromercuribenzoic Acid co-treated with dorsomorphin co-treated with 4-(5-benzo(1,3)dioxol-5-yl-4-pyridin-2-yl-1H-imidazol-2-yl)benzamide] results in decreased expression of CFAP96 mRNA (PMID 27188386)
- [NOG protein co-treated with Phenylmercuric Acetate co-treated with dorsomorphin co-treated with 4-(5-benzo(1,3)dioxol-5-yl-4-pyridin-2-yl-1H-imidazol-2-yl)benzamide] results in decreased expression of CFAP96 mRNA (PMID 27188386)
- [NOG protein co-treated with Phenylmercuric Acetate co-treated with dorsomorphin co-treated with 4-(5-benzo(1,3)dioxol-5-yl-4-pyridin-2-yl-1H-imidazol-2-yl)benzamide] results in decreased expression of CFAP97 mRNA (PMID 27188386)
- [NOG protein co-treated with Valproic Acid co-treated with dorsomorphin co-treated with 4-(5-benzo(1,3)dioxol-5-yl-4-pyridin-2-yl-1H-imidazol-2-yl)benzamide] results in decreased expression of CFAP97 mRNA (PMID 27188386)
- [NOG protein co-treated with entinostat co-treated with dorsomorphin co-treated with 4-(5-benzo(1,3)dioxol-5-yl-4-pyridin-2-yl-1H-imidazol-2-yl)benzamide] results in increased expression of CFD mRNA (PMID 27188386)
- [NOG protein co-treated with Valproic Acid co-treated with dorsomorphin co-treated with 4-(5-benzo(1,3)dioxol-5-yl-4-pyridin-2-yl-1H-imidazol-2-yl)benzamide] results in increased expression of CFD mRNA (PMID 27188386)
- [NOG protein co-treated with Valproic Acid co-treated with dorsomorphin co-treated with 4-(5-benzo(1,3)dioxol-5-yl-4-pyridin-2-yl-1H-imidazol-2-yl)benzamide] results in increased expression of CFDP1 mRNA (PMID 27188386)
- [LDN 193189 co-treated with 4-(5-benzo(1,3)dioxol-5-yl-4-pyridin-2-yl-1H-imidazol-2-yl)benzamide co-treated with FGF2 protein] results in increased expression of CFL1 protein (PMID 37664457)
- [NOG protein co-treated with trichostatin A co-treated with dorsomorphin co-treated with 4-(5-benzo(1,3)dioxol-5-yl-4-pyridin-2-yl-1H-imidazol-2-yl)benzamide] results in decreased expression of CFL2 mRNA (PMID 27188386)
- [NOG protein co-treated with entinostat co-treated with dorsomorphin co-treated with 4-(5-benzo(1,3)dioxol-5-yl-4-pyridin-2-yl-1H-imidazol-2-yl)benzamide] results in decreased expression of CFLAR mRNA (PMID 27188386)
- [NOG protein co-treated with Panobinostat co-treated with dorsomorphin co-treated with 4-(5-benzo(1,3)dioxol-5-yl-4-pyridin-2-yl-1H-imidazol-2-yl)benzamide] results in decreased expression of CFLAR mRNA (PMID 27188386)
- [NOG protein co-treated with Valproic Acid co-treated with dorsomorphin co-treated with 4-(5-benzo(1,3)dioxol-5-yl-4-pyridin-2-yl-1H-imidazol-2-yl)benzamide] results in decreased expression of CFLAR mRNA (PMID 27188386)
- [NOG protein co-treated with mercuric bromide co-treated with dorsomorphin co-treated with 4-(5-benzo(1,3)dioxol-5-yl-4-pyridin-2-yl-1H-imidazol-2-yl)benzamide] results in increased expression of CFTR mRNA (PMID 27188386)
- [NOG protein co-treated with p-Chloromercuribenzoic Acid co-treated with dorsomorphin co-treated with 4-(5-benzo(1,3)dioxol-5-yl-4-pyridin-2-yl-1H-imidazol-2-yl)benzamide] results in increased expression of CFTR mRNA (PMID 27188386)
- [NOG protein co-treated with Phenylmercuric Acetate co-treated with dorsomorphin co-treated with 4-(5-benzo(1,3)dioxol-5-yl-4-pyridin-2-yl-1H-imidazol-2-yl)benzamide] results in increased expression of CFTR mRNA (PMID 27188386)
- [NOG protein co-treated with Valproic Acid co-treated with dorsomorphin co-treated with 4-(5-benzo(1,3)dioxol-5-yl-4-pyridin-2-yl-1H-imidazol-2-yl)benzamide] results in increased expression of CFTR mRNA (PMID 27188386)
- [NOG protein co-treated with Phenylmercuric Acetate co-treated with dorsomorphin co-treated with 4-(5-benzo(1,3)dioxol-5-yl-4-pyridin-2-yl-1H-imidazol-2-yl)benzamide] results in increased expression of CGA mRNA (PMID 27188386)
- [NOG protein co-treated with Valproic Acid co-treated with dorsomorphin co-treated with 4-(5-benzo(1,3)dioxol-5-yl-4-pyridin-2-yl-1H-imidazol-2-yl)benzamide] results in increased expression of CGA mRNA (PMID 27188386)
- [NOG protein co-treated with entinostat co-treated with dorsomorphin co-treated with 4-(5-benzo(1,3)dioxol-5-yl-4-pyridin-2-yl-1H-imidazol-2-yl)benzamide] results in increased expression of CGAS mRNA (PMID 27188386)
- [LDN 193189 co-treated with 4-(5-benzo(1,3)dioxol-5-yl-4-pyridin-2-yl-1H-imidazol-2-yl)benzamide co-treated with FGF2 protein] results in decreased expression of CGN protein (PMID 37664457)
- [NOG protein co-treated with methylmercuric chloride co-treated with dorsomorphin co-treated with 4-(5-benzo(1,3)dioxol-5-yl-4-pyridin-2-yl-1H-imidazol-2-yl)benzamide] results in increased expression of CGN mRNA (PMID 27188386)
- [NOG protein co-treated with Phenylmercuric Acetate co-treated with dorsomorphin co-treated with 4-(5-benzo(1,3)dioxol-5-yl-4-pyridin-2-yl-1H-imidazol-2-yl)benzamide] results in increased expression of CGN mRNA (PMID 27188386)
- [NOG protein co-treated with Valproic Acid co-treated with dorsomorphin co-treated with 4-(5-benzo(1,3)dioxol-5-yl-4-pyridin-2-yl-1H-imidazol-2-yl)benzamide] results in increased expression of CGN mRNA (PMID 27188386)
- [LDN 193189 co-treated with 4-(5-benzo(1,3)dioxol-5-yl-4-pyridin-2-yl-1H-imidazol-2-yl)benzamide co-treated with FGF2 protein] results in decreased expression of CGNL1 protein (PMID 37664457)
- [NOG protein co-treated with entinostat co-treated with dorsomorphin co-treated with 4-(5-benzo(1,3)dioxol-5-yl-4-pyridin-2-yl-1H-imidazol-2-yl)benzamide] results in increased expression of CGNL1 mRNA (PMID 27188386)
- [NOG protein co-treated with Panobinostat co-treated with dorsomorphin co-treated with 4-(5-benzo(1,3)dioxol-5-yl-4-pyridin-2-yl-1H-imidazol-2-yl)benzamide] results in increased expression of CGNL1 mRNA (PMID 27188386)
- [NOG protein co-treated with trichostatin A co-treated with dorsomorphin co-treated with 4-(5-benzo(1,3)dioxol-5-yl-4-pyridin-2-yl-1H-imidazol-2-yl)benzamide] results in increased expression of CGNL1 mRNA (PMID 27188386)
- [NOG protein co-treated with Valproic Acid co-treated with dorsomorphin co-treated with 4-(5-benzo(1,3)dioxol-5-yl-4-pyridin-2-yl-1H-imidazol-2-yl)benzamide] results in increased expression of CGNL1 mRNA (PMID 27188386)
- [NOG protein co-treated with trichostatin A co-treated with dorsomorphin co-treated with 4-(5-benzo(1,3)dioxol-5-yl-4-pyridin-2-yl-1H-imidazol-2-yl)benzamide] results in decreased expression of CGRRF1 mRNA (PMID 27188386)
- [NOG protein co-treated with entinostat co-treated with dorsomorphin co-treated with 4-(5-benzo(1,3)dioxol-5-yl-4-pyridin-2-yl-1H-imidazol-2-yl)benzamide] results in increased expression of CHAC1 mRNA (PMID 27188386)
- [NOG protein co-treated with mercuric bromide co-treated with dorsomorphin co-treated with 4-(5-benzo(1,3)dioxol-5-yl-4-pyridin-2-yl-1H-imidazol-2-yl)benzamide] results in increased expression of CHAC1 mRNA (PMID 27188386)
- [NOG protein co-treated with p-Chloromercuribenzoic Acid co-treated with dorsomorphin co-treated with 4-(5-benzo(1,3)dioxol-5-yl-4-pyridin-2-yl-1H-imidazol-2-yl)benzamide] results in increased expression of CHAC1 mRNA (PMID 27188386)
- [NOG protein co-treated with Phenylmercuric Acetate co-treated with dorsomorphin co-treated with 4-(5-benzo(1,3)dioxol-5-yl-4-pyridin-2-yl-1H-imidazol-2-yl)benzamide] results in increased expression of CHAC1 mRNA (PMID 27188386)
- [NOG protein co-treated with entinostat co-treated with dorsomorphin co-treated with 4-(5-benzo(1,3)dioxol-5-yl-4-pyridin-2-yl-1H-imidazol-2-yl)benzamide] results in increased expression of CHAC2 mRNA (PMID 27188386)
- [NOG protein co-treated with Valproic Acid co-treated with dorsomorphin co-treated with 4-(5-benzo(1,3)dioxol-5-yl-4-pyridin-2-yl-1H-imidazol-2-yl)benzamide] results in increased expression of CHAC2 mRNA (PMID 27188386)
- [NOG protein co-treated with methylmercuric chloride co-treated with dorsomorphin co-treated with 4-(5-benzo(1,3)dioxol-5-yl-4-pyridin-2-yl-1H-imidazol-2-yl)benzamide] results in increased expression of CHAF1A mRNA (PMID 27188386)
- [NOG protein co-treated with entinostat co-treated with dorsomorphin co-treated with 4-(5-benzo(1,3)dioxol-5-yl-4-pyridin-2-yl-1H-imidazol-2-yl)benzamide] results in increased expression of CHCHD10 mRNA (PMID 27188386)
- [NOG protein co-treated with Valproic Acid co-treated with dorsomorphin co-treated with 4-(5-benzo(1,3)dioxol-5-yl-4-pyridin-2-yl-1H-imidazol-2-yl)benzamide] results in increased expression of CHCHD10 mRNA (PMID 27188386)
- [NOG protein co-treated with trichostatin A co-treated with dorsomorphin co-treated with 4-(5-benzo(1,3)dioxol-5-yl-4-pyridin-2-yl-1H-imidazol-2-yl)benzamide] results in increased expression of CHCHD4 mRNA (PMID 27188386)
- [NOG protein co-treated with Valproic Acid co-treated with dorsomorphin co-treated with 4-(5-benzo(1,3)dioxol-5-yl-4-pyridin-2-yl-1H-imidazol-2-yl)benzamide] results in increased expression of CHCHD4 mRNA (PMID 27188386)
- [NOG protein co-treated with Valproic Acid co-treated with dorsomorphin co-treated with 4-(5-benzo(1,3)dioxol-5-yl-4-pyridin-2-yl-1H-imidazol-2-yl)benzamide] results in increased expression of CHCHD7 mRNA (PMID 27188386)
- [NOG protein co-treated with Phenylmercuric Acetate co-treated with dorsomorphin co-treated with 4-(5-benzo(1,3)dioxol-5-yl-4-pyridin-2-yl-1H-imidazol-2-yl)benzamide] results in decreased expression of CHD2 mRNA (PMID 27188386)
- [NOG protein co-treated with trichostatin A co-treated with dorsomorphin co-treated with 4-(5-benzo(1,3)dioxol-5-yl-4-pyridin-2-yl-1H-imidazol-2-yl)benzamide] results in decreased expression of CHD2 mRNA (PMID 27188386)
- [NOG protein co-treated with Valproic Acid co-treated with dorsomorphin co-treated with 4-(5-benzo(1,3)dioxol-5-yl-4-pyridin-2-yl-1H-imidazol-2-yl)benzamide] results in decreased expression of CHD2 mRNA (PMID 27188386)
- [NOG protein co-treated with Mercuric Chloride co-treated with dorsomorphin co-treated with 4-(5-benzo(1,3)dioxol-5-yl-4-pyridin-2-yl-1H-imidazol-2-yl)benzamide] results in decreased expression of CHD3 mRNA (PMID 27188386)
- [LDN 193189 co-treated with 4-(5-benzo(1,3)dioxol-5-yl-4-pyridin-2-yl-1H-imidazol-2-yl)benzamide co-treated with FGF2 protein] results in increased expression of CHD4 protein (PMID 37664457)
- [NOG protein co-treated with methylmercuric chloride co-treated with dorsomorphin co-treated with 4-(5-benzo(1,3)dioxol-5-yl-4-pyridin-2-yl-1H-imidazol-2-yl)benzamide] results in increased expression of CHD4 mRNA (PMID 27188386)
- [NOG protein co-treated with p-Chloromercuribenzoic Acid co-treated with dorsomorphin co-treated with 4-(5-benzo(1,3)dioxol-5-yl-4-pyridin-2-yl-1H-imidazol-2-yl)benzamide] results in decreased expression of CHD9 mRNA (PMID 27188386)
- [NOG protein co-treated with Valproic Acid co-treated with dorsomorphin co-treated with 4-(5-benzo(1,3)dioxol-5-yl-4-pyridin-2-yl-1H-imidazol-2-yl)benzamide] results in decreased expression of CHDH mRNA (PMID 27188386)
- [NOG protein co-treated with belinostat co-treated with dorsomorphin co-treated with 4-(5-benzo(1,3)dioxol-5-yl-4-pyridin-2-yl-1H-imidazol-2-yl)benzamide] results in increased expression of CHGA mRNA (PMID 27188386)
- [NOG protein co-treated with entinostat co-treated with dorsomorphin co-treated with 4-(5-benzo(1,3)dioxol-5-yl-4-pyridin-2-yl-1H-imidazol-2-yl)benzamide] results in increased expression of CHGA mRNA (PMID 27188386)
- [NOG protein co-treated with Panobinostat co-treated with dorsomorphin co-treated with 4-(5-benzo(1,3)dioxol-5-yl-4-pyridin-2-yl-1H-imidazol-2-yl)benzamide] results in increased expression of CHGA mRNA (PMID 27188386)
- [NOG protein co-treated with Phenylmercuric Acetate co-treated with dorsomorphin co-treated with 4-(5-benzo(1,3)dioxol-5-yl-4-pyridin-2-yl-1H-imidazol-2-yl)benzamide] results in increased expression of CHGA mRNA (PMID 27188386)
- [NOG protein co-treated with Valproic Acid co-treated with dorsomorphin co-treated with 4-(5-benzo(1,3)dioxol-5-yl-4-pyridin-2-yl-1H-imidazol-2-yl)benzamide] results in increased expression of CHGB mRNA (PMID 27188386)
- [NOG protein co-treated with Valproic Acid co-treated with dorsomorphin co-treated with 4-(5-benzo(1,3)dioxol-5-yl-4-pyridin-2-yl-1H-imidazol-2-yl)benzamide] results in decreased expression of CHI3L1 mRNA (PMID 27188386)
- [NOG protein co-treated with Valproic Acid co-treated with dorsomorphin co-treated with 4-(5-benzo(1,3)dioxol-5-yl-4-pyridin-2-yl-1H-imidazol-2-yl)benzamide] results in decreased expression of CHIT1 mRNA (PMID 27188386)
- [NOG protein co-treated with mercuric bromide co-treated with dorsomorphin co-treated with 4-(5-benzo(1,3)dioxol-5-yl-4-pyridin-2-yl-1H-imidazol-2-yl)benzamide] results in increased expression of CHKA mRNA (PMID 27188386)
- [NOG protein co-treated with p-Chloromercuribenzoic Acid co-treated with dorsomorphin co-treated with 4-(5-benzo(1,3)dioxol-5-yl-4-pyridin-2-yl-1H-imidazol-2-yl)benzamide] results in increased expression of CHKA mRNA (PMID 27188386)
- [NOG protein co-treated with Phenylmercuric Acetate co-treated with dorsomorphin co-treated with 4-(5-benzo(1,3)dioxol-5-yl-4-pyridin-2-yl-1H-imidazol-2-yl)benzamide] results in increased expression of CHKA mRNA (PMID 27188386)
- [NOG protein co-treated with trichostatin A co-treated with dorsomorphin co-treated with 4-(5-benzo(1,3)dioxol-5-yl-4-pyridin-2-yl-1H-imidazol-2-yl)benzamide] results in increased expression of CHL1 mRNA (PMID 27188386)
- [NOG protein co-treated with Valproic Acid co-treated with dorsomorphin co-treated with 4-(5-benzo(1,3)dioxol-5-yl-4-pyridin-2-yl-1H-imidazol-2-yl)benzamide] results in increased expression of CHL1 mRNA (PMID 27188386)
- [NOG protein co-treated with Vorinostat co-treated with dorsomorphin co-treated with 4-(5-benzo(1,3)dioxol-5-yl-4-pyridin-2-yl-1H-imidazol-2-yl)benzamide] results in increased expression of CHL1 mRNA (PMID 27188386)
- [NOG protein co-treated with Phenylmercuric Acetate co-treated with dorsomorphin co-treated with 4-(5-benzo(1,3)dioxol-5-yl-4-pyridin-2-yl-1H-imidazol-2-yl)benzamide] results in increased expression of CHL1-AS2 mRNA (PMID 27188386)
- [NOG protein co-treated with Valproic Acid co-treated with dorsomorphin co-treated with 4-(5-benzo(1,3)dioxol-5-yl-4-pyridin-2-yl-1H-imidazol-2-yl)benzamide] results in increased expression of CHL1-AS2 mRNA (PMID 27188386)
- [LDN 193189 co-treated with 4-(5-benzo(1,3)dioxol-5-yl-4-pyridin-2-yl-1H-imidazol-2-yl)benzamide co-treated with FGF2 protein] results in decreased expression of CHLSN protein (PMID 37664457)
- [NOG protein co-treated with Phenylmercuric Acetate co-treated with dorsomorphin co-treated with 4-(5-benzo(1,3)dioxol-5-yl-4-pyridin-2-yl-1H-imidazol-2-yl)benzamide] results in increased expression of CHM mRNA (PMID 27188386)
- [NOG protein co-treated with Valproic Acid co-treated with dorsomorphin co-treated with 4-(5-benzo(1,3)dioxol-5-yl-4-pyridin-2-yl-1H-imidazol-2-yl)benzamide] results in increased expression of CHM mRNA (PMID 27188386)
- [LDN 193189 co-treated with 4-(5-benzo(1,3)dioxol-5-yl-4-pyridin-2-yl-1H-imidazol-2-yl)benzamide co-treated with FGF2 protein] results in increased expression of CHMP1A protein (PMID 37664457)
- [NOG protein co-treated with Phenylmercuric Acetate co-treated with dorsomorphin co-treated with 4-(5-benzo(1,3)dioxol-5-yl-4-pyridin-2-yl-1H-imidazol-2-yl)benzamide] results in increased expression of CHMP1B mRNA (PMID 27188386)
- [NOG protein co-treated with Phenylmercuric Acetate co-treated with dorsomorphin co-treated with 4-(5-benzo(1,3)dioxol-5-yl-4-pyridin-2-yl-1H-imidazol-2-yl)benzamide] results in increased expression of CHMP3 mRNA (PMID 27188386)
- [NOG protein co-treated with trichostatin A co-treated with dorsomorphin co-treated with 4-(5-benzo(1,3)dioxol-5-yl-4-pyridin-2-yl-1H-imidazol-2-yl)benzamide] results in increased expression of CHMP3 mRNA (PMID 27188386)
- [NOG protein co-treated with Valproic Acid co-treated with dorsomorphin co-treated with 4-(5-benzo(1,3)dioxol-5-yl-4-pyridin-2-yl-1H-imidazol-2-yl)benzamide] results in increased expression of CHMP3 mRNA (PMID 27188386)
- [LDN 193189 co-treated with 4-(5-benzo(1,3)dioxol-5-yl-4-pyridin-2-yl-1H-imidazol-2-yl)benzamide co-treated with FGF2 protein] results in increased expression of CHMP4A protein (PMID 37664457)
- [LDN 193189 co-treated with 4-(5-benzo(1,3)dioxol-5-yl-4-pyridin-2-yl-1H-imidazol-2-yl)benzamide co-treated with FGF2 protein] results in increased expression of CHMP4B protein (PMID 37664457)
- [NOG protein co-treated with mercuric bromide co-treated with dorsomorphin co-treated with 4-(5-benzo(1,3)dioxol-5-yl-4-pyridin-2-yl-1H-imidazol-2-yl)benzamide] results in increased expression of CHMP4C mRNA (PMID 27188386)
- [NOG protein co-treated with Phenylmercuric Acetate co-treated with dorsomorphin co-treated with 4-(5-benzo(1,3)dioxol-5-yl-4-pyridin-2-yl-1H-imidazol-2-yl)benzamide] results in increased expression of CHMP4C mRNA (PMID 27188386)
- [NOG protein co-treated with Phenylmercuric Acetate co-treated with dorsomorphin co-treated with 4-(5-benzo(1,3)dioxol-5-yl-4-pyridin-2-yl-1H-imidazol-2-yl)benzamide] results in decreased expression of CHN1 mRNA (PMID 27188386)
- [NOG protein co-treated with Phenylmercuric Acetate co-treated with dorsomorphin co-treated with 4-(5-benzo(1,3)dioxol-5-yl-4-pyridin-2-yl-1H-imidazol-2-yl)benzamide] results in increased expression of CHN2 mRNA (PMID 27188386)
- [NOG protein co-treated with trichostatin A co-treated with dorsomorphin co-treated with 4-(5-benzo(1,3)dioxol-5-yl-4-pyridin-2-yl-1H-imidazol-2-yl)benzamide] results in increased expression of CHN2 mRNA (PMID 27188386)
- [NOG protein co-treated with Valproic Acid co-treated with dorsomorphin co-treated with 4-(5-benzo(1,3)dioxol-5-yl-4-pyridin-2-yl-1H-imidazol-2-yl)benzamide] results in increased expression of CHN2 mRNA (PMID 27188386)
- [NOG protein co-treated with Vorinostat co-treated with dorsomorphin co-treated with 4-(5-benzo(1,3)dioxol-5-yl-4-pyridin-2-yl-1H-imidazol-2-yl)benzamide] results in increased expression of CHN2 mRNA (PMID 27188386)
- [NOG protein co-treated with belinostat co-treated with dorsomorphin co-treated with 4-(5-benzo(1,3)dioxol-5-yl-4-pyridin-2-yl-1H-imidazol-2-yl)benzamide] results in increased expression of CHODL mRNA (PMID 27188386)
- [NOG protein co-treated with entinostat co-treated with dorsomorphin co-treated with 4-(5-benzo(1,3)dioxol-5-yl-4-pyridin-2-yl-1H-imidazol-2-yl)benzamide] results in increased expression of CHODL mRNA (PMID 27188386)
- [NOG protein co-treated with mercuric bromide co-treated with dorsomorphin co-treated with 4-(5-benzo(1,3)dioxol-5-yl-4-pyridin-2-yl-1H-imidazol-2-yl)benzamide] results in increased expression of CHODL mRNA (PMID 27188386)
- [NOG protein co-treated with Panobinostat co-treated with dorsomorphin co-treated with 4-(5-benzo(1,3)dioxol-5-yl-4-pyridin-2-yl-1H-imidazol-2-yl)benzamide] results in increased expression of CHODL mRNA (PMID 27188386)
- [NOG protein co-treated with p-Chloromercuribenzoic Acid co-treated with dorsomorphin co-treated with 4-(5-benzo(1,3)dioxol-5-yl-4-pyridin-2-yl-1H-imidazol-2-yl)benzamide] results in increased expression of CHODL mRNA (PMID 27188386)
- [NOG protein co-treated with Valproic Acid co-treated with dorsomorphin co-treated with 4-(5-benzo(1,3)dioxol-5-yl-4-pyridin-2-yl-1H-imidazol-2-yl)benzamide] results in increased expression of CHODL mRNA (PMID 27188386)
- [LDN 193189 co-treated with 4-(5-benzo(1,3)dioxol-5-yl-4-pyridin-2-yl-1H-imidazol-2-yl)benzamide co-treated with FGF2 protein] results in decreased expression of CHORDC1 protein (PMID 37664457)
- [NOG protein co-treated with mercuric bromide co-treated with dorsomorphin co-treated with 4-(5-benzo(1,3)dioxol-5-yl-4-pyridin-2-yl-1H-imidazol-2-yl)benzamide] results in increased expression of CHORDC1 mRNA (PMID 27188386)
- [NOG protein co-treated with p-Chloromercuribenzoic Acid co-treated with dorsomorphin co-treated with 4-(5-benzo(1,3)dioxol-5-yl-4-pyridin-2-yl-1H-imidazol-2-yl)benzamide] results in increased expression of CHORDC1 mRNA (PMID 27188386)
- [NOG protein co-treated with entinostat co-treated with dorsomorphin co-treated with 4-(5-benzo(1,3)dioxol-5-yl-4-pyridin-2-yl-1H-imidazol-2-yl)benzamide] results in increased expression of CHP2 mRNA (PMID 27188386)
- [NOG protein co-treated with trichostatin A co-treated with dorsomorphin co-treated with 4-(5-benzo(1,3)dioxol-5-yl-4-pyridin-2-yl-1H-imidazol-2-yl)benzamide] results in increased expression of CHPT1 mRNA (PMID 27188386)
- [NOG protein co-treated with Valproic Acid co-treated with dorsomorphin co-treated with 4-(5-benzo(1,3)dioxol-5-yl-4-pyridin-2-yl-1H-imidazol-2-yl)benzamide] results in increased expression of CHPT1 mRNA (PMID 27188386)
- [NOG protein co-treated with mercuric bromide co-treated with dorsomorphin co-treated with 4-(5-benzo(1,3)dioxol-5-yl-4-pyridin-2-yl-1H-imidazol-2-yl)benzamide] results in decreased expression of CHRDL1 mRNA (PMID 27188386)
- [NOG protein co-treated with p-Chloromercuribenzoic Acid co-treated with dorsomorphin co-treated with 4-(5-benzo(1,3)dioxol-5-yl-4-pyridin-2-yl-1H-imidazol-2-yl)benzamide] results in decreased expression of CHRDL1 mRNA (PMID 27188386)
- [NOG protein co-treated with Phenylmercuric Acetate co-treated with dorsomorphin co-treated with 4-(5-benzo(1,3)dioxol-5-yl-4-pyridin-2-yl-1H-imidazol-2-yl)benzamide] results in decreased expression of CHRDL1 mRNA (PMID 27188386)
- [NOG protein co-treated with trichostatin A co-treated with dorsomorphin co-treated with 4-(5-benzo(1,3)dioxol-5-yl-4-pyridin-2-yl-1H-imidazol-2-yl)benzamide] results in decreased expression of CHRDL1 mRNA (PMID 27188386)
- [NOG protein co-treated with belinostat co-treated with dorsomorphin co-treated with 4-(5-benzo(1,3)dioxol-5-yl-4-pyridin-2-yl-1H-imidazol-2-yl)benzamide] results in increased expression of CHRM3 mRNA (PMID 27188386)
- [NOG protein co-treated with entinostat co-treated with dorsomorphin co-treated with 4-(5-benzo(1,3)dioxol-5-yl-4-pyridin-2-yl-1H-imidazol-2-yl)benzamide] results in increased expression of CHRM3 mRNA (PMID 27188386)
- [NOG protein co-treated with Panobinostat co-treated with dorsomorphin co-treated with 4-(5-benzo(1,3)dioxol-5-yl-4-pyridin-2-yl-1H-imidazol-2-yl)benzamide] results in increased expression of CHRM3 mRNA (PMID 27188386)
- [NOG protein co-treated with trichostatin A co-treated with dorsomorphin co-treated with 4-(5-benzo(1,3)dioxol-5-yl-4-pyridin-2-yl-1H-imidazol-2-yl)benzamide] results in increased expression of CHRM3 mRNA (PMID 27188386)
- [NOG protein co-treated with Valproic Acid co-treated with dorsomorphin co-treated with 4-(5-benzo(1,3)dioxol-5-yl-4-pyridin-2-yl-1H-imidazol-2-yl)benzamide] results in increased expression of CHRM3 mRNA (PMID 27188386)
